Possible Homo sapiens genes, matched automatically to the figure's text: CCND1, BMI1, MYC, CD44

Caption: Notch signaling pathway in ovarian cancer and therapeutics targeted against it. Abbreviations: ADAM/TACE—a disintegrin and metalloproteinase/tumor necrosis factor-alpha converting enzyme; BMI1—B lymphoma Mo-MLV insertion region 1 homolog, CCND1—cyclin D1; CD44—CD44 Molecule (Indian Blood Group); Co-A—co-activator; Co-R—co-repressor; CSL—CBF1, Suppressor of Hairless, Lag-1; FSH—follicle-stimulating hormone; Hes-1—hairy and enhancer of split-1; mAbs—monoclonal antibodies; MAM—mastermind; MYC—MYC proto-oncogene, bHLH transcription factor; NEC—Notch extracellular subunit; NEXT—Notch extracellular truncation; NICD—Notch intracellular domain; NTM—Notch transmembrane subunit (created with BioRender.com).
Paper: Ovarian Cancer and Cancer Stem Cells—Cellular and Molecular Characteristics, Signaling Pathways, and Usefulness as a Diagnostic Tool in Medicine and Oncology. Andrzej Nowicki, et al. Cancers (Basel). 2021 Aug;13(16):4178. PMC8394875, F4
Pathway figure: Ovarian Cancer and Cancer Stem Cells—Cellular and Molecular Characteristics, Signaling Pathways, and Usefulness as a Diagnostic Tool in Medicine and Oncology
